Possible Homo sapiens genes, matched automatically to the figure's text: AKT1, AKT2, AKT3, STX2, MTOR, ANXA6, UBASH3B, BCL2, MED17, SF1

Caption: Schematic representation of the effect of EPCAM on hepatic fibrosis and biological activities of HSCs in mouse models of AH. During the process of hepatic fibrosis, the highly expressed EPCAM activated the PI3K/Akt/mTOR signaling pathway, which up-regulated Bcl2 and down = regulated caspase-3, leading to inhibited apoptosis of HSCs.
Paper: Silencing of EPCAM suppresses hepatic fibrosis and hepatic stellate cell proliferation in mice with alcoholic hepatitis via the PI3K/Akt/mTOR signaling pathway. Zhi Zhang, et al. Cell Cycle. 2019;18(18):2239-2254. PMC6738525, F10
Pathway figure: Effect of EPCAM on hepatic fibrosis and biological activities of HSCs in mouse models of AH
